ZBED3 (zinc finger BED-type containing 3)
Homo sapiens, CollecTRI2

Regulator class: DNA-binding transcription factor
Content: signed links from curated resources and from text mining of abstracts (ExTRI2); counts in brackets are statements of an increase or a decrease

Activated targets (4):
- CCND1 (cyclin D1): ExTRI2; PMID 30417576
- CTNNB1 (catenin beta 1): ExTRI2 (8 up, 1 down); PMID 25263389, 30417576, 30805970
- MMP7 (matrix metallopeptidase 7): ExTRI2; PMID 30417576
- PCNA (proliferating cell nuclear antigen): ExTRI2; PMID 30805970

Repressed targets (1):
- AKT1 (AKT serine/threonine kinase 1): ExTRI2; PMID 24283382
